An enzyme class
Reactions measured:
- ATP + H2O + Mn2+ <-> ADP + Phosphate + Mn2+
- ATP + SPCA1a <-> ADP + phosphorylated SPCA1a
- ATP + SPCA2 <-> ADP + phosphorylated SPCA2

EC 7.2.2.22, P-type Mn2+ transporter (SABIO-RK enzyme)
Class: Translocases > Catalysing the translocation of inorganic cations > Linked to the hydrolysis of a nucleoside triphosphate